enabled by ptena Drer
GO-CAM causal activity model. Organism: Danio rerio.
Gene products: ptena

Activities:
1. phosphatase activity, enabled by ptena [direct assay: PMID 19515017]